ENTB-CPLX (cpd26998) in ModelSEED biochemistry

MetaCyc ENTB-CPLX

Formed in:
- CoA + APO-ENTB + Apo-Aryl-Carrier-Proteins <=> Adenosine 3-5-bisphosphate + ENTB-CPLX + Holo-Aryl-Carrier-Proteins (rxn19670)
Consumed in:
- ATP + 2,3-Dihydroxybenzoate + ENTB-CPLX <=> PPi + AMP + CPLX0-7849 (rxn28744, EC 2.5.1.-)